PLCE1 (Homo sapiens): relations recorded in Comparative Toxicogenomics Database
This database curates links between chemicals and genes. Its gene-to-gene pairs are inferred by rule, often only because both genes are linked to the same chemical, so the cited papers may not show a direct effect.

PLCE1 has its expression controlled by NOG [PMID 27188386].
PLCE1 has its state changed by SLC10A1 [PMID 27129696, 32209977].
PLCE1 is affected by (-)-epigallocatechin 3-gallate [PMID 22079256]; 17beta-estradiol [PMID 20660070]; 2,3,7,8-tetrachlorodibenzodioxine [PMID 22298810]; Arsenic [PMID 25304211]; CGP 52608 [PMID 28238834]; Manganese [PMID 17175027]; N(alpha)-methyl-L-tryptophan [PMID 31054353]; aflatoxin B1 [PMID 27153756]; all-trans-retinoic acid [PMID 16505366, 21934132]; asbestos [PMID 22398240]; belinostat [PMID 27188386]; benzo[a]pyrene [PMID 20106945, 27901495]; bisphenol A [PMID 31601247]; chromium(6+) [PMID 30690063]; crocidolite asbestos [PMID 17331233]; cyclosporin A [PMID 19770486, 27989131]; dorsomorphin [PMID 27188386]; doxorubicin [PMID 29803840]; fluorescein 5-isothiocyanate; manganese(II) chloride [PMID 17175027]; menadione [PMID 20044591]; mercury dibromide [PMID 26272509, 27188386]; nickel atom [PMID 24768652, 25583101]; nickel sulfate [PMID 22714537]; panobinostat [PMID 26272509, 27188386].
PLCE1 is affected by perfluorononanoic acid [PMID 25812627]; perfluorooctanoic acid [PMID 25812627]; phenylmercury acetate [PMID 26272509, 27188386]; potassium chromate [PMID 22079256, 22714537]; progesterone [PMID 20660070]; quercitrin [PMID 25193878]; silver molecular entity [PMID 29703973]; sodium arsenite [PMID 24570342, 28589171, 37682722]; sulforaphane [PMID 31838189]; sunitinib [PMID 31533062]; tert-butyl hydroperoxide [PMID 15336504]; trichostatin A [PMID 24935251, 26272509, 27188386]; valproic acid [PMID 23179753, 24383497, 24935251, 26272509, 27188386, 28001369 and 1 more].
PLCE1 is in a complex with RORA.